Compound: PhrF pentapeptide
KEGG compound C21234

Properties:
Sequence: Gln Arg Gly Met Ile
Type: Peptide
Organism: Bacillus subtilis [BSU:BSU37470]

Pathways:
Quorum sensing (map02024)

Cross-references:
PubChem: 316933515
